A KEGG ortholog group

[Reactions catalysed]
S-Adenosyl-L-methionine + L-Tryptophan <=> S-Adenosyl-L-homocysteine + L-2-Methyltryptophan (R08547)

[Functional classification]
KEGG Orthology (KO) > Not Included in Pathway or Brite > Unclassified: metabolism > Enzymes with EC numbers
Enzymes > 2. Transferases > 2.1  Transferring one-carbon groups > 2.1.1  Methyltransferases > 2.1.1.106  this ortholog

The ortholog described above: tryptophan 2-C-methyltransferase
KEGG ortholog K21551
Symbol: tsrM
EC: 2.1.1.106

[Cross-references]
GO: 0030772

[References]
Pierre S et al. Thiostrepton tryptophan methyltransferase expands the chemistry of radical SAM enzymes. Nat Chem Biol 8:957-9 (2012) PMID:23064318
